A drug

[Properties]
Formula: C6506H9968N1724O1026S45
Exact mass: 130108.8251
Mol weight: 130194.70
Type: Peptide Bispecific antibody
Sequence: (A chain) QVQLVQSGAE VKKPGASVKV SCKASGYTFT GYYMHWVRQA PGQGLEWMGW INPNSGGTNY AQKFQGRVTM TRDTSISTAY MELSRLRSDD TAVYYCARSP NPYYYDSSGY YYPGAFDIWG QGTMVTVSSA SVAAPSVFIF PPSDEQLKSG TASVVCLLNN FYPREAKVQW KVDNALQSGN SQESVTEQDS KDSTYSLSST LTLSKADYEK HKVYACEVTH QGLSSPVTKS FNRGECDKTH TCPPCPAPEA AGGPSVFLFP PKPKDTLMAS RTPEVTCVVV DVSHEDPEVK FNWYVDGVEV HNAKTKPREE QYNSTYRVVS VLTVLAQDWL NGKEYKCKVS NKALGAPIEK TISKAKGQPR EPQVCTLPPS RDELTKNQVS LSCAVKGFYP SDIAVEWESN GQPENNYKTT PPVLDSDGSF FLVSKLTVDK SRWQQGNVFS CSVMHEALHN AYTQKSLSLS PGK (B chain) EVQLVESGGG LVQPGGSLRL SCAASGYDFT HYGMNWVRQA PGKGLEWVGW INTYTGEPTY AADFKRRFTF SLDTSKSTAY LQMNSLRAED TAVYYCAKYP YYYGTSHWYF DVWGQGTLVT VSSASTKGPS VFPLAPSSKS TSGGTAALGC LVKDYFPEPV TVSWNSGALT SGVHTFPAVL QSSGLYSLSS VVTVPSSSLG TQTYICNVNH KPSNTKVDKK VEPKSCDKTH TCPPCPAPEA AGGPSVFLFP PKPKDTLMAS RTPEVTCVVV DVSHEDPEVK FNWYVDGVEV HNAKTKPREE QYNSTYRVVS VLTVLAQDWL NGKEYKCKVS NKALGAPIEK TISKAKGQPR EPQVYTLPPC RDELTKNQVS LWCLVKGFYP SDIAVEWESN GQPENNYKTT PPVLDSDGSF FLYSKLTVDK SRWQQGNVFS CSVMHEALHN AYTQKSLSLS PGK (C chain) DIQLTQSPSS LSASVGDRVT ITCSASQDIS NYLNWYQQKP GKAPKVLIYF TSSLHSGVPS RFSGSGSGTD FTLTISSLQP EDFATYYCQQ YSTVPWTFGQ GTKVEIKRTV AAPSVFIFPP SDEQLKSGTA SVVCLLNNFY PREAKVQWKV DNALQSGNSQ ESVTEQDSKD STYSLSSTLT LSKADYEKHK VYACEVTHQG LSSPVTKSFN RGEC (D chain) SYVLTQPPSV SVAPGQTARI TCGGNNIGSK SVHWYQQKPG QAPVLVVYDD SDRPSGIPER FSGSNSGNTA TLTISRVEAG DEADYYCQVW DSSSDHWVFG GGTKLTVLSS ASTKGPSVFP LAPSSKSTSG GTAALGCLVK DYFPEPVTVS WNSGALTSGV HTFPAVLQSS GLYSLSSVVT VPSSSLGTQT YICNVNHKPS NTKVDKKVEP KSC (Disulfide bridge: A22-A96, A156-A216, A236-D213, A242-B232, A245-B235, A277-A337, A365-A441, B22-B96, B150-B206, B226-C214, B267-B327, B360-B431, B23-B88, B134-B194, D22-D87, D137-D193)

[Efficacy]
Angiogenesis inhibitor, Anti-angiopoietin 2 antibody, Anti-VEGF antibody

[Diseases]
Neovascular (wet) age-related macular degeneration
Diabetic macular edema

[Targets]
ANGPT2
VEGFA

Name of this drug: Faricimab (USAN/INN)
KEGG drug D11516
Also called: Faricimab (genetical recombination) (JAN); Faricimab-svoa; Vabysmo (TN)

[Classification]
Anatomical Therapeutic Chemical (ATC) classification > S SENSORY ORGANS > S01 OPHTHALMOLOGICALS > S01L OCULAR VASCULAR DISORDER AGENTS > S01LA Antineovascularisation agents > S01LA09 Faricimab
USP drug classification > Ophthalmic Agents > Ophthalmic Agents, Other > Faricimab
Therapeutic category of drugs in Japan > 1  Agents affecting nervous system and sensory organs > 13  Agents affecting sensory organs > 131  Ophthalmic agents > 1319  Others
Target-based classification of drugs > Signaling molecules and receptors > Cytokines > Growth factors (RTK-binding) > VEGFA
Target-based classification of drugs > Signaling molecules and receptors > Cytokines > Growth factors (RTK-binding) > ANGPT2
New drug approvals in the USA [br08319.html] > New molecular entities and new therapeutic biological products
New drug approvals in Europe [br08329.html] > European public assessment reports (EPAR) authorised medicine
New drug approvals in Japan [br08318.html] > Drugs with new active ingredients
New drug approvals in the USA, Europe and Japan [br08328.html] > Approval dates by FDA, EMA and PMDA

[Comment]
Opthamology indications in patients susceptible to blocking of vascular endothelial growth factor A (VEGF-A) and angiopoietin-2 (Ang-2)
Therapeutic category: 1319
ATC code: S01LA09
Product: D11516<JP/US>

[Cross-references]
CAS: 1607793-29-2
PubChem: 384585492
